BioModels MODEL2504120001: Merkt2024 - SEIR based model of SARS-CoV-2 variant spread and cross-immunity in Ethiopia (part 3 of 6)

Publication: doi:10.1038/s41467-024-47556-2

Spanning August 2020 to July 2022, this model reconstructs SARS-CoV-2 infection and reinfection dynamics across multiple variants — mainly wildtype, Alpha, Delta, and Omicron BA.4/5. It describes how each variant spread through the population, incorporating cross-immunity between variants. The model is calibrated using seroprevalence data, PCR positivity rates, and variant sequencing, providing insights into how prior infections shaped susceptibility to future waves.

257. incubation_1_5_7_7: E_1_5_7_7 => I_1_5_7_7
   rate = 1 / kappa_inv * E_1_5_7_7
258. incubation_1_5_v_7: E_1_5_v_7 => I_1_5_v_7
   rate = 1 / kappa_inv * E_1_5_v_7
259. incubation_1_6: E_1_6 => I_1_6
   rate = 1 / kappa_inv * E_1_6
260. incubation_1_6_6: E_1_6_6 => I_1_6_6
   rate = 1 / kappa_inv * E_1_6_6
261. incubation_1_6_7: E_1_6_7 => I_1_6_7
   rate = 1 / kappa_inv * E_1_6_7
262. incubation_1_6_v_7: E_1_6_v_7 => I_1_6_v_7
   rate = 1 / kappa_inv * E_1_6_v_7
263. incubation_1_7: E_1_7 => I_1_7
   rate = 1 / kappa_inv * E_1_7
264. incubation_1_7_6: E_1_7_6 => I_1_7_6
   rate = 1 / kappa_inv * E_1_7_6
265. incubation_1_7_7: E_1_7_7 => I_1_7_7
   rate = 1 / kappa_inv * E_1_7_7
266. incubation_1_7_v_7: E_1_7_v_7 => I_1_7_v_7
   rate = 1 / kappa_inv * E_1_7_v_7
267. incubation_1_v_6: E_1_v_6 => I_1_v_6
   rate = 1 / kappa_inv * E_1_v_6
268. incubation_1_v_6_7: E_1_v_6_7 => I_1_v_6_7
   rate = 1 / kappa_inv * E_1_v_6_7
269. incubation_1_v_7: E_1_v_7 => I_1_v_7
   rate = 1 / kappa_inv * E_1_v_7
270. incubation_1_v_7_7: E_1_v_7_7 => I_1_v_7_7
   rate = 1 / kappa_inv * E_1_v_7_7
271. incubation_1_v_v_7: E_1_v_v_7 => I_1_v_v_7
   rate = 1 / kappa_inv * E_1_v_v_7
272. recover_1: I_1 => R_1
   rate = 1 / gamma_inv * I_1
273. recover_1_0: I_1_0 => R_1_0
   rate = 1 / gamma_inv * I_1_0
274. recover_1_0_6: I_1_0_6 => R_1_0_6
   rate = 1 / gamma_inv * I_1_0_6
275. recover_1_0_6_7: I_1_0_6_7 => R_1_0_6_7
   rate = 1 / gamma_inv * I_1_0_6_7
276. recover_1_0_7: I_1_0_7 => R_1_0_7
   rate = 1 / gamma_inv * I_1_0_7
277. recover_1_0_7_7: I_1_0_7_7 => R_1_0_7_7
   rate = 1 / gamma_inv * I_1_0_7_7
278. recover_1_0_v_7: I_1_0_v_7 => R_1_0_v_7
   rate = 1 / gamma_inv * I_1_0_v_7
279. recover_1_1: I_1_1 => R_1_1
   rate = 1 / gamma_inv * I_1_1
280. recover_1_1_6: I_1_1_6 => R_1_1_6
   rate = 1 / gamma_inv * I_1_1_6
281. recover_1_1_6_7: I_1_1_6_7 => R_1_1_6_7
   rate = 1 / gamma_inv * I_1_1_6_7
282. recover_1_1_7: I_1_1_7 => R_1_1_7
   rate = 1 / gamma_inv * I_1_1_7
283. recover_1_1_7_7: I_1_1_7_7 => R_1_1_7_7
   rate = 1 / gamma_inv * I_1_1_7_7
284. recover_1_1_v_7: I_1_1_v_7 => R_1_1_v_7
   rate = 1 / gamma_inv * I_1_1_v_7
285. recover_1_2: I_1_2 => R_1_2
   rate = 1 / gamma_inv * I_1_2
286. recover_1_2_6: I_1_2_6 => R_1_2_6
   rate = 1 / gamma_inv * I_1_2_6
287. recover_1_2_6_7: I_1_2_6_7 => R_1_2_6_7
   rate = 1 / gamma_inv * I_1_2_6_7
288. recover_1_2_7: I_1_2_7 => R_1_2_7
   rate = 1 / gamma_inv * I_1_2_7
289. recover_1_2_7_7: I_1_2_7_7 => R_1_2_7_7
   rate = 1 / gamma_inv * I_1_2_7_7
290. recover_1_2_v_7: I_1_2_v_7 => R_1_2_v_7
   rate = 1 / gamma_inv * I_1_2_v_7
291. recover_1_3: I_1_3 => R_1_3
   rate = 1 / gamma_inv * I_1_3
292. recover_1_3_6: I_1_3_6 => R_1_3_6
   rate = 1 / gamma_inv * I_1_3_6
293. recover_1_3_6_7: I_1_3_6_7 => R_1_3_6_7
   rate = 1 / gamma_inv * I_1_3_6_7
294. recover_1_3_7: I_1_3_7 => R_1_3_7
   rate = 1 / gamma_inv * I_1_3_7
295. recover_1_3_7_7: I_1_3_7_7 => R_1_3_7_7
   rate = 1 / gamma_inv * I_1_3_7_7
296. recover_1_3_v_7: I_1_3_v_7 => R_1_3_v_7
   rate = 1 / gamma_inv * I_1_3_v_7
297. recover_1_4: I_1_4 => R_1_4
   rate = 1 / gamma_inv * I_1_4
298. recover_1_4_6: I_1_4_6 => R_1_4_6
   rate = 1 / gamma_inv * I_1_4_6
299. recover_1_4_6_7: I_1_4_6_7 => R_1_4_6_7
   rate = 1 / gamma_inv * I_1_4_6_7
300. recover_1_4_7: I_1_4_7 => R_1_4_7
   rate = 1 / gamma_inv * I_1_4_7
301. recover_1_4_7_7: I_1_4_7_7 => R_1_4_7_7
   rate = 1 / gamma_inv * I_1_4_7_7
302. recover_1_4_v_7: I_1_4_v_7 => R_1_4_v_7
   rate = 1 / gamma_inv * I_1_4_v_7
303. recover_1_5: I_1_5 => R_1_5
   rate = 1 / gamma_inv * I_1_5
304. recover_1_5_6: I_1_5_6 => R_1_5_6
   rate = 1 / gamma_inv * I_1_5_6
305. recover_1_5_6_7: I_1_5_6_7 => R_1_5_6_7
   rate = 1 / gamma_inv * I_1_5_6_7
306. recover_1_5_7: I_1_5_7 => R_1_5_7
   rate = 1 / gamma_inv * I_1_5_7
307. recover_1_5_7_7: I_1_5_7_7 => R_1_5_7_7
   rate = 1 / gamma_inv * I_1_5_7_7
308. recover_1_5_v_7: I_1_5_v_7 => R_1_5_v_7
   rate = 1 / gamma_inv * I_1_5_v_7
309. recover_1_6: I_1_6 => R_1_6
   rate = 1 / gamma_inv * I_1_6
310. recover_1_6_6: I_1_6_6 => R_1_6_6
   rate = 1 / gamma_inv * I_1_6_6
311. recover_1_6_7: I_1_6_7 => R_1_6_7
   rate = 1 / gamma_inv * I_1_6_7
312. recover_1_6_v_7: I_1_6_v_7 => R_1_6_v_7
   rate = 1 / gamma_inv * I_1_6_v_7
313. recover_1_7: I_1_7 => R_1_7
   rate = 1 / gamma_inv * I_1_7
314. recover_1_7_6: I_1_7_6 => R_1_7_6
   rate = 1 / gamma_inv * I_1_7_6
315. recover_1_7_7: I_1_7_7 => R_1_7_7
   rate = 1 / gamma_inv * I_1_7_7
316. recover_1_7_v_7: I_1_7_v_7 => R_1_7_v_7
   rate = 1 / gamma_inv * I_1_7_v_7
317. recover_1_v_6: I_1_v_6 => R_1_v_6
   rate = 1 / gamma_inv * I_1_v_6
318. recover_1_v_6_7: I_1_v_6_7 => R_1_v_6_7
   rate = 1 / gamma_inv * I_1_v_6_7
319. recover_1_v_7: I_1_v_7 => R_1_v_7
   rate = 1 / gamma_inv * I_1_v_7
320. recover_1_v_7_7: I_1_v_7_7 => R_1_v_7_7
   rate = 1 / gamma_inv * I_1_v_7_7
321. recover_1_v_v_7: I_1_v_v_7 => R_1_v_v_7
   rate = 1 / gamma_inv * I_1_v_v_7
322. vaccination_R_2: R_2 => R_2_v
   rate = vacc1 * R_2
323. vaccination_R_2_2: R_2_2 => R_2_2_v
   rate = vacc1 * R_2_2
324. vaccination_R_2_3: R_2_3 => R_2_3_v
   rate = vacc1 * R_2_3
325. vaccination_R_2_4: R_2_4 => R_2_4_v
   rate = vacc1 * R_2_4
326. vaccination_R_2_5: R_2_5 => R_2_5_v
   rate = vacc1 * R_2_5
327. vaccination_R_2_6: R_2_6 => R_2_6_v
   rate = vacc1 * R_2_6
328. vaccination_R_2_7: R_2_7 => R_2_7_v
   rate = vacc1 * R_2_7
329. vaccination_R_2_v: R_2_v => R_2_v_v
   rate = vacc2 * R_2_v
330. exposure_2: Sus => E_2
   modifiers: N_sum, I_2_sum
   rate = (1 - seas_frac + seas_frac * exp(sin(2 * pi * time / 365 + seas_shift)) / exp(1)) * beta_2 * beta * I_2_sum / N_sum * Sus
331. exposure_2_2: R_2 => E_2_2
   modifiers: N_sum, I_2_sum
   rate = (1 - seas_frac + seas_frac * exp(sin(2 * pi * time / 365 + seas_shift)) / exp(1)) * (1 - s0 * s^0) * beta_2 * beta * I_2_sum / N_sum * R_2
332. exposure_2_2_6: R_2_2 => E_2_2_6
   modifiers: N_sum, I_6_sum
   rate = (1 - seas_frac + seas_frac * exp(sin(2 * pi * time / 365 + seas_shift)) / exp(1)) * (1 - s0 * s^1) * beta_6 * beta_5 * beta_2 * beta * I_6_sum / N_sum * R_2_2
333. exposure_2_2_6_7: R_2_2_6 => E_2_2_6_7
   modifiers: N_sum, I_7_sum
   rate = (1 - seas_frac + seas_frac * exp(sin(2 * pi * time / 365 + seas_shift)) / exp(1)) * (1 - s0 * s^2) * beta_7 * beta_6 * beta_5 * beta_2 * beta * I_7_sum / N_sum * R_2_2_6
334. exposure_2_2_7: R_2_2 => E_2_2_7
   modifiers: N_sum, I_7_sum
   rate = (1 - seas_frac + seas_frac * exp(sin(2 * pi * time / 365 + seas_shift)) / exp(1)) * (1 - s0 * s^3) * beta_7 * beta_6 * beta_5 * beta_2 * beta * I_7_sum / N_sum * R_2_2
335. exposure_2_2_7_7: R_2_2_7 => E_2_2_7_7
   modifiers: N_sum, I_7_sum
   rate = (1 - seas_frac + seas_frac * exp(sin(2 * pi * time / 365 + seas_shift)) / exp(1)) * (1 - s0 * s^0) * beta_7 * beta_6 * beta_5 * beta_2 * beta * I_7_sum / N_sum * R_2_2_7
336. exposure_2_2_v_7: R_2_2_v => E_2_2_v_7
   modifiers: N_sum, I_7_sum
   rate = (1 - seas_frac + seas_frac * exp(sin(2 * pi * time / 365 + seas_shift)) / exp(1)) * (1 - s0 * s^3) * beta_7 * beta_6 * beta_5 * beta_2 * beta * I_7_sum / N_sum * R_2_2_v
337. exposure_2_3: R_2 => E_2_3
   modifiers: N_sum, I_3_sum
   rate = (1 - seas_frac + seas_frac * exp(sin(2 * pi * time / 365 + seas_shift)) / exp(1)) * (1 - s0 * s^3) * beta_3 * beta * I_3_sum / N_sum * R_2
338. exposure_2_3_6: R_2_3 => E_2_3_6
   modifiers: N_sum, I_6_sum
   rate = (1 - seas_frac + seas_frac * exp(sin(2 * pi * time / 365 + seas_shift)) / exp(1)) * (1 - s0 * s^3) * beta_6 * beta_5 * beta_2 * beta * I_6_sum / N_sum * R_2_3
339. exposure_2_3_6_7: R_2_3_6 => E_2_3_6_7
   modifiers: N_sum, I_7_sum
   rate = (1 - seas_frac + seas_frac * exp(sin(2 * pi * time / 365 + seas_shift)) / exp(1)) * (1 - s0 * s^2) * beta_7 * beta_6 * beta_5 * beta_2 * beta * I_7_sum / N_sum * R_2_3_6
340. exposure_2_3_7: R_2_3 => E_2_3_7
   modifiers: N_sum, I_7_sum
   rate = (1 - seas_frac + seas_frac * exp(sin(2 * pi * time / 365 + seas_shift)) / exp(1)) * (1 - s0 * s^3) * beta_7 * beta_6 * beta_5 * beta_2 * beta * I_7_sum / N_sum * R_2_3
341. exposure_2_3_7_7: R_2_3_7 => E_2_3_7_7
   modifiers: N_sum, I_7_sum
   rate = (1 - seas_frac + seas_frac * exp(sin(2 * pi * time / 365 + seas_shift)) / exp(1)) * (1 - s0 * s^1) * beta_7 * beta_6 * beta_5 * beta_2 * beta * I_7_sum / N_sum * R_2_3_7
342. exposure_2_3_v_7: R_2_3_v => E_2_3_v_7
   modifiers: N_sum, I_7_sum
   rate = (1 - seas_frac + seas_frac * exp(sin(2 * pi * time / 365 + seas_shift)) / exp(1)) * (1 - s0 * s^3) * beta_7 * beta_6 * beta_5 * beta_2 * beta * I_7_sum / N_sum * R_2_3_v
343. exposure_2_4: R_2 => E_2_4
   modifiers: N_sum, I_4_sum
   rate = (1 - seas_frac + seas_frac * exp(sin(2 * pi * time / 365 + seas_shift)) / exp(1)) * (1 - s0 * s^3) * beta_4 * beta_2 * beta * I_4_sum / N_sum * R_2
344. exposure_2_4_6: R_2_4 => E_2_4_6
   modifiers: N_sum, I_6_sum
   rate = (1 - seas_frac + seas_frac * exp(sin(2 * pi * time / 365 + seas_shift)) / exp(1)) * (1 - s0 * s^2) * beta_6 * beta_5 * beta_2 * beta * I_6_sum / N_sum * R_2_4
345. exposure_2_4_6_7: R_2_4_6 => E_2_4_6_7
   modifiers: N_sum, I_7_sum
   rate = (1 - seas_frac + seas_frac * exp(sin(2 * pi * time / 365 + seas_shift)) / exp(1)) * (1 - s0 * s^3) * beta_7 * beta_6 * beta_5 * beta_2 * beta * I_7_sum / N_sum * R_2_4_6
346. exposure_2_4_7: R_2_4 => E_2_4_7
   modifiers: N_sum, I_7_sum
   rate = (1 - seas_frac + seas_frac * exp(sin(2 * pi * time / 365 + seas_shift)) / exp(1)) * (1 - s0 * s^4) * beta_7 * beta_6 * beta_5 * beta_2 * beta * I_7_sum / N_sum * R_2_4
347. exposure_2_4_7_7: R_2_4_7 => E_2_4_7_7
   modifiers: N_sum, I_7_sum
   rate = (1 - seas_frac + seas_frac * exp(sin(2 * pi * time / 365 + seas_shift)) / exp(1)) * (1 - s0 * s^1) * beta_7 * beta_6 * beta_5 * beta_2 * beta * I_7_sum / N_sum * R_2_4_7
348. exposure_2_4_v_7: R_2_4_v => E_2_4_v_7
   modifiers: N_sum, I_7_sum
   rate = (1 - seas_frac + seas_frac * exp(sin(2 * pi * time / 365 + seas_shift)) / exp(1)) * (1 - s0 * s^4) * beta_7 * beta_6 * beta_5 * beta_2 * beta * I_7_sum / N_sum * R_2_4_v
349. exposure_2_5: R_2 => E_2_5
   modifiers: N_sum, I_5_sum
   rate = (1 - seas_frac + seas_frac * exp(sin(2 * pi * time / 365 + seas_shift)) / exp(1)) * (1 - s0 * s^4) * beta_5 * beta_2 * beta * I_5_sum / N_sum * R_2
350. exposure_2_5_6: R_2_5 => E_2_5_6
   modifiers: N_sum, I_6_sum
   rate = (1 - seas_frac + seas_frac * exp(sin(2 * pi * time / 365 + seas_shift)) / exp(1)) * (1 - s0 * s^3) * beta_6 * beta_5 * beta_2 * beta * I_6_sum / N_sum * R_2_5
351. exposure_2_5_6_7: R_2_5_6 => E_2_5_6_7
   modifiers: N_sum, I_7_sum
   rate = (1 - seas_frac + seas_frac * exp(sin(2 * pi * time / 365 + seas_shift)) / exp(1)) * (1 - s0 * s^2) * beta_7 * beta_6 * beta_5 * beta_2 * beta * I_7_sum / N_sum * R_2_5_6
352. exposure_2_5_7: R_2_5 => E_2_5_7
   modifiers: N_sum, I_7_sum
   rate = (1 - seas_frac + seas_frac * exp(sin(2 * pi * time / 365 + seas_shift)) / exp(1)) * (1 - s0 * s^3) * beta_7 * beta_6 * beta_5 * beta_2 * beta * I_7_sum / N_sum * R_2_5
353. exposure_2_5_7_7: R_2_5_7 => E_2_5_7_7
   modifiers: N_sum, I_7_sum
   rate = (1 - seas_frac + seas_frac * exp(sin(2 * pi * time / 365 + seas_shift)) / exp(1)) * (1 - s0 * s^1) * beta_7 * beta_6 * beta_5 * beta_2 * beta * I_7_sum / N_sum * R_2_5_7
354. exposure_2_5_v_7: R_2_5_v => E_2_5_v_7
   modifiers: N_sum, I_7_sum
   rate = (1 - seas_frac + seas_frac * exp(sin(2 * pi * time / 365 + seas_shift)) / exp(1)) * (1 - s0 * s^3) * beta_7 * beta_6 * beta_5 * beta_2 * beta * I_7_sum / N_sum * R_2_5_v
355. exposure_2_6: R_2 => E_2_6
   modifiers: N_sum, I_6_sum
   rate = (1 - seas_frac + seas_frac * exp(sin(2 * pi * time / 365 + seas_shift)) / exp(1)) * (1 - s0 * s^1) * beta_6 * beta_5 * beta_2 * beta * I_6_sum / N_sum * R_2
356. exposure_2_6_6: R_2_6 => E_2_6_6
   modifiers: N_sum, I_6_sum
   rate = (1 - seas_frac + seas_frac * exp(sin(2 * pi * time / 365 + seas_shift)) / exp(1)) * (1 - s0 * s^0) * beta_6 * beta_5 * beta_2 * beta * I_6_sum / N_sum * R_2_6
357. exposure_2_6_7: R_2_6 => E_2_6_7
   modifiers: N_sum, I_7_sum
   rate = (1 - seas_frac + seas_frac * exp(sin(2 * pi * time / 365 + seas_shift)) / exp(1)) * (1 - s0 * s^2) * beta_7 * beta_6 * beta_5 * beta_2 * beta * I_7_sum / N_sum * R_2_6
358. exposure_2_6_v_7: R_2_6_v => E_2_6_v_7
   modifiers: N_sum, I_7_sum
   rate = (1 - seas_frac + seas_frac * exp(sin(2 * pi * time / 365 + seas_shift)) / exp(1)) * (1 - s0 * s^2) * beta_7 * beta_6 * beta_5 * beta_2 * beta * I_7_sum / N_sum * R_2_6_v
359. exposure_2_7: R_2 => E_2_7
   modifiers: N_sum, I_7_sum
   rate = (1 - seas_frac + seas_frac * exp(sin(2 * pi * time / 365 + seas_shift)) / exp(1)) * (1 - s0 * s^3) * beta_7 * beta_6 * beta_5 * beta_2 * beta * I_7_sum / N_sum * R_2
360. exposure_2_7_6: R_2_7 => E_2_7_6
   modifiers: N_sum, I_6_sum
   rate = (1 - seas_frac + seas_frac * exp(sin(2 * pi * time / 365 + seas_shift)) / exp(1)) * (1 - s0 * s^2) * beta_6 * beta_5 * beta_2 * beta * I_6_sum / N_sum * R_2_7
361. exposure_2_7_7: R_2_7 => E_2_7_7
   modifiers: N_sum, I_7_sum
   rate = (1 - seas_frac + seas_frac * exp(sin(2 * pi * time / 365 + seas_shift)) / exp(1)) * (1 - s0 * s^0) * beta_7 * beta_6 * beta_5 * beta_2 * beta * I_7_sum / N_sum * R_2_7
362. exposure_2_7_v_7: R_2_7_v => E_2_7_v_7
   modifiers: N_sum, I_7_sum
   rate = (1 - seas_frac + seas_frac * exp(sin(2 * pi * time / 365 + seas_shift)) / exp(1)) * (1 - s0 * s^0) * beta_7 * beta_6 * beta_5 * beta_2 * beta * I_7_sum / N_sum * R_2_7_v
363. exposure_2_v_6: R_2_v => E_2_v_6
   modifiers: N_sum, I_6_sum
   rate = (1 - seas_frac + seas_frac * exp(sin(2 * pi * time / 365 + seas_shift)) / exp(1)) * (1 - s0 * s^1) * beta_6 * beta_5 * beta_2 * beta * I_6_sum / N_sum * R_2_v
364. exposure_2_v_6_7: R_2_v_6 => E_2_v_6_7
   modifiers: N_sum, I_7_sum
   rate = (1 - seas_frac + seas_frac * exp(sin(2 * pi * time / 365 + seas_shift)) / exp(1)) * (1 - s0 * s^2) * beta_7 * beta_6 * beta_5 * beta_2 * beta * I_7_sum / N_sum * R_2_v_6
365. exposure_2_v_7: R_2_v => E_2_v_7
   modifiers: N_sum, I_7_sum
   rate = (1 - seas_frac + seas_frac * exp(sin(2 * pi * time / 365 + seas_shift)) / exp(1)) * (1 - s0 * s^3) * beta_7 * beta_6 * beta_5 * beta_2 * beta * I_7_sum / N_sum * R_2_v
366. exposure_2_v_7_7: R_2_v_7 => E_2_v_7_7
   modifiers: N_sum, I_7_sum
   rate = (1 - seas_frac + seas_frac * exp(sin(2 * pi * time / 365 + seas_shift)) / exp(1)) * (1 - s0 * s^0) * beta_7 * beta_6 * beta_5 * beta_2 * beta * I_7_sum / N_sum * R_2_v_7
367. exposure_2_v_v_7: R_2_v_v => E_2_v_v_7
   modifiers: N_sum, I_7_sum
   rate = (1 - seas_frac + seas_frac * exp(sin(2 * pi * time / 365 + seas_shift)) / exp(1)) * (1 - s0 * s^3) * beta_7 * beta_6 * beta_5 * beta_2 * beta * I_7_sum / N_sum * R_2_v_v
368. incubation_2: E_2 => I_2
   rate = 1 / kappa_inv * E_2
369. incubation_2_2: E_2_2 => I_2_2
   rate = 1 / kappa_inv * E_2_2
370. incubation_2_2_6: E_2_2_6 => I_2_2_6
   rate = 1 / kappa_inv * E_2_2_6
371. incubation_2_2_6_7: E_2_2_6_7 => I_2_2_6_7
   rate = 1 / kappa_inv * E_2_2_6_7
372. incubation_2_2_7: E_2_2_7 => I_2_2_7
   rate = 1 / kappa_inv * E_2_2_7
373. incubation_2_2_7_7: E_2_2_7_7 => I_2_2_7_7
   rate = 1 / kappa_inv * E_2_2_7_7
374. incubation_2_2_v_7: E_2_2_v_7 => I_2_2_v_7
   rate = 1 / kappa_inv * E_2_2_v_7
375. incubation_2_3: E_2_3 => I_2_3
   rate = 1 / kappa_inv * E_2_3
376. incubation_2_3_6: E_2_3_6 => I_2_3_6
   rate = 1 / kappa_inv * E_2_3_6
377. incubation_2_3_6_7: E_2_3_6_7 => I_2_3_6_7
   rate = 1 / kappa_inv * E_2_3_6_7
378. incubation_2_3_7: E_2_3_7 => I_2_3_7
   rate = 1 / kappa_inv * E_2_3_7
379. incubation_2_3_7_7: E_2_3_7_7 => I_2_3_7_7
   rate = 1 / kappa_inv * E_2_3_7_7
380. incubation_2_3_v_7: E_2_3_v_7 => I_2_3_v_7
   rate = 1 / kappa_inv * E_2_3_v_7
381. incubation_2_4: E_2_4 => I_2_4
   rate = 1 / kappa_inv * E_2_4
382. incubation_2_4_6: E_2_4_6 => I_2_4_6
   rate = 1 / kappa_inv * E_2_4_6
383. incubation_2_4_6_7: E_2_4_6_7 => I_2_4_6_7
   rate = 1 / kappa_inv * E_2_4_6_7
384. incubation_2_4_7: E_2_4_7 => I_2_4_7
   rate = 1 / kappa_inv * E_2_4_7
385. incubation_2_4_7_7: E_2_4_7_7 => I_2_4_7_7
   rate = 1 / kappa_inv * E_2_4_7_7
386. incubation_2_4_v_7: E_2_4_v_7 => I_2_4_v_7
   rate = 1 / kappa_inv * E_2_4_v_7
387. incubation_2_5: E_2_5 => I_2_5
   rate = 1 / kappa_inv * E_2_5
388. incubation_2_5_6: E_2_5_6 => I_2_5_6
   rate = 1 / kappa_inv * E_2_5_6
389. incubation_2_5_6_7: E_2_5_6_7 => I_2_5_6_7
   rate = 1 / kappa_inv * E_2_5_6_7
390. incubation_2_5_7: E_2_5_7 => I_2_5_7
   rate = 1 / kappa_inv * E_2_5_7
391. incubation_2_5_7_7: E_2_5_7_7 => I_2_5_7_7
   rate = 1 / kappa_inv * E_2_5_7_7
392. incubation_2_5_v_7: E_2_5_v_7 => I_2_5_v_7
   rate = 1 / kappa_inv * E_2_5_v_7
393. incubation_2_6: E_2_6 => I_2_6
   rate = 1 / kappa_inv * E_2_6
394. incubation_2_6_6: E_2_6_6 => I_2_6_6
   rate = 1 / kappa_inv * E_2_6_6
395. incubation_2_6_7: E_2_6_7 => I_2_6_7
   rate = 1 / kappa_inv * E_2_6_7
396. incubation_2_6_v_7: E_2_6_v_7 => I_2_6_v_7
   rate = 1 / kappa_inv * E_2_6_v_7
397. incubation_2_7: E_2_7 => I_2_7
   rate = 1 / kappa_inv * E_2_7
398. incubation_2_7_6: E_2_7_6 => I_2_7_6
   rate = 1 / kappa_inv * E_2_7_6
399. incubation_2_7_7: E_2_7_7 => I_2_7_7
   rate = 1 / kappa_inv * E_2_7_7
400. incubation_2_7_v_7: E_2_7_v_7 => I_2_7_v_7
   rate = 1 / kappa_inv * E_2_7_v_7
401. incubation_2_v_6: E_2_v_6 => I_2_v_6
   rate = 1 / kappa_inv * E_2_v_6
402. incubation_2_v_6_7: E_2_v_6_7 => I_2_v_6_7
   rate = 1 / kappa_inv * E_2_v_6_7
403. incubation_2_v_7: E_2_v_7 => I_2_v_7
   rate = 1 / kappa_inv * E_2_v_7
404. incubation_2_v_7_7: E_2_v_7_7 => I_2_v_7_7
   rate = 1 / kappa_inv * E_2_v_7_7
405. incubation_2_v_v_7: E_2_v_v_7 => I_2_v_v_7
   rate = 1 / kappa_inv * E_2_v_v_7
406. recover_2: I_2 => R_2
   rate = 1 / gamma_inv * I_2
407. recover_2_2: I_2_2 => R_2_2
   rate = 1 / gamma_inv * I_2_2
408. recover_2_2_6: I_2_2_6 => R_2_2_6
   rate = 1 / gamma_inv * I_2_2_6
409. recover_2_2_6_7: I_2_2_6_7 => R_2_2_6_7
   rate = 1 / gamma_inv * I_2_2_6_7
410. recover_2_2_7: I_2_2_7 => R_2_2_7
   rate = 1 / gamma_inv * I_2_2_7
411. recover_2_2_7_7: I_2_2_7_7 => R_2_2_7_7
   rate = 1 / gamma_inv * I_2_2_7_7
412. recover_2_2_v_7: I_2_2_v_7 => R_2_2_v_7
   rate = 1 / gamma_inv * I_2_2_v_7
413. recover_2_3: I_2_3 => R_2_3
   rate = 1 / gamma_inv * I_2_3
414. recover_2_3_6: I_2_3_6 => R_2_3_6
   rate = 1 / gamma_inv * I_2_3_6
415. recover_2_3_6_7: I_2_3_6_7 => R_2_3_6_7
   rate = 1 / gamma_inv * I_2_3_6_7
416. recover_2_3_7: I_2_3_7 => R_2_3_7
   rate = 1 / gamma_inv * I_2_3_7
417. recover_2_3_7_7: I_2_3_7_7 => R_2_3_7_7
   rate = 1 / gamma_inv * I_2_3_7_7
418. recover_2_3_v_7: I_2_3_v_7 => R_2_3_v_7
   rate = 1 / gamma_inv * I_2_3_v_7
419. recover_2_4: I_2_4 => R_2_4
   rate = 1 / gamma_inv * I_2_4
420. recover_2_4_6: I_2_4_6 => R_2_4_6
   rate = 1 / gamma_inv * I_2_4_6
421. recover_2_4_6_7: I_2_4_6_7 => R_2_4_6_7
   rate = 1 / gamma_inv * I_2_4_6_7
422. recover_2_4_7: I_2_4_7 => R_2_4_7
   rate = 1 / gamma_inv * I_2_4_7
423. recover_2_4_7_7: I_2_4_7_7 => R_2_4_7_7
   rate = 1 / gamma_inv * I_2_4_7_7
424. recover_2_4_v_7: I_2_4_v_7 => R_2_4_v_7
   rate = 1 / gamma_inv * I_2_4_v_7
425. recover_2_5: I_2_5 => R_2_5
   rate = 1 / gamma_inv * I_2_5
426. recover_2_5_6: I_2_5_6 => R_2_5_6
   rate = 1 / gamma_inv * I_2_5_6
427. recover_2_5_6_7: I_2_5_6_7 => R_2_5_6_7
   rate = 1 / gamma_inv * I_2_5_6_7
428. recover_2_5_7: I_2_5_7 => R_2_5_7
   rate = 1 / gamma_inv * I_2_5_7
429. recover_2_5_7_7: I_2_5_7_7 => R_2_5_7_7
   rate = 1 / gamma_inv * I_2_5_7_7
430. recover_2_5_v_7: I_2_5_v_7 => R_2_5_v_7
   rate = 1 / gamma_inv * I_2_5_v_7
431. recover_2_6: I_2_6 => R_2_6
   rate = 1 / gamma_inv * I_2_6
432. recover_2_6_6: I_2_6_6 => R_2_6_6
   rate = 1 / gamma_inv * I_2_6_6
433. recover_2_6_7: I_2_6_7 => R_2_6_7
   rate = 1 / gamma_inv * I_2_6_7
434. recover_2_6_v_7: I_2_6_v_7 => R_2_6_v_7
   rate = 1 / gamma_inv * I_2_6_v_7
435. recover_2_7: I_2_7 => R_2_7
   rate = 1 / gamma_inv * I_2_7
436. recover_2_7_6: I_2_7_6 => R_2_7_6
   rate = 1 / gamma_inv * I_2_7_6
437. recover_2_7_7: I_2_7_7 => R_2_7_7
   rate = 1 / gamma_inv * I_2_7_7
438. recover_2_7_v_7: I_2_7_v_7 => R_2_7_v_7
   rate = 1 / gamma_inv * I_2_7_v_7
439. recover_2_v_6: I_2_v_6 => R_2_v_6
   rate = 1 / gamma_inv * I_2_v_6
440. recover_2_v_6_7: I_2_v_6_7 => R_2_v_6_7
   rate = 1 / gamma_inv * I_2_v_6_7
441. recover_2_v_7: I_2_v_7 => R_2_v_7
   rate = 1 / gamma_inv * I_2_v_7
442. recover_2_v_7_7: I_2_v_7_7 => R_2_v_7_7
   rate = 1 / gamma_inv * I_2_v_7_7
443. recover_2_v_v_7: I_2_v_v_7 => R_2_v_v_7
   rate = 1 / gamma_inv * I_2_v_v_7
444. vaccination_R_3: R_3 => R_3_v
   rate = vacc1 * R_3
445. vaccination_R_3_2: R_3_2 => R_3_2_v
   rate = vacc1 * R_3_2
446. vaccination_R_3_3: R_3_3 => R_3_3_v
   rate = vacc1 * R_3_3
447. vaccination_R_3_4: R_3_4 => R_3_4_v
   rate = vacc1 * R_3_4
448. vaccination_R_3_5: R_3_5 => R_3_5_v
   rate = vacc1 * R_3_5
449. vaccination_R_3_6: R_3_6 => R_3_6_v
   rate = vacc1 * R_3_6
450. vaccination_R_3_7: R_3_7 => R_3_7_v
   rate = vacc1 * R_3_7
451. vaccination_R_3_v: R_3_v => R_3_v_v
   rate = vacc2 * R_3_v
452. exposure_3: Sus => E_3
   modifiers: N_sum, I_3_sum
   rate = (1 - seas_frac + seas_frac * exp(sin(2 * pi * time / 365 + seas_shift)) / exp(1)) * beta_3 * beta * I_3_sum / N_sum * Sus
453. exposure_3_2: R_3 => E_3_2
   modifiers: N_sum, I_2_sum
   rate = (1 - seas_frac + seas_frac * exp(sin(2 * pi * time / 365 + seas_shift)) / exp(1)) * (1 - s0 * s^3) * beta_2 * beta * I_2_sum / N_sum * R_3
454. exposure_3_2_6: R_3_2 => E_3_2_6
   modifiers: N_sum, I_6_sum
   rate = (1 - seas_frac + seas_frac * exp(sin(2 * pi * time / 365 + seas_shift)) / exp(1)) * (1 - s0 * s^3) * beta_6 * beta_5 * beta_2 * beta * I_6_sum / N_sum * R_3_2
455. exposure_3_2_6_7: R_3_2_6 => E_3_2_6_7
   modifiers: N_sum, I_7_sum
   rate = (1 - seas_frac + seas_frac * exp(sin(2 * pi * time / 365 + seas_shift)) / exp(1)) * (1 - s0 * s^2) * beta_7 * beta_6 * beta_5 * beta_2 * beta * I_7_sum / N_sum * R_3_2_6
456. exposure_3_2_7: R_3_2 => E_3_2_7
   modifiers: N_sum, I_7_sum
   rate = (1 - seas_frac + seas_frac * exp(sin(2 * pi * time / 365 + seas_shift)) / exp(1)) * (1 - s0 * s^3) * beta_7 * beta_6 * beta_5 * beta_2 * beta * I_7_sum / N_sum * R_3_2
457. exposure_3_2_7_7: R_3_2_7 => E_3_2_7_7
   modifiers: N_sum, I_7_sum
   rate = (1 - seas_frac + seas_frac * exp(sin(2 * pi * time / 365 + seas_shift)) / exp(1)) * (1 - s0 * s^1) * beta_7 * beta_6 * beta_5 * beta_2 * beta * I_7_sum / N_sum * R_3_2_7
458. exposure_3_2_v_7: R_3_2_v => E_3_2_v_7
   modifiers: N_sum, I_7_sum
   rate = (1 - seas_frac + seas_frac * exp(sin(2 * pi * time / 365 + seas_shift)) / exp(1)) * (1 - s0 * s^3) * beta_7 * beta_6 * beta_5 * beta_2 * beta * I_7_sum / N_sum * R_3_2_v
459. exposure_3_3: R_3 => E_3_3
   modifiers: N_sum, I_3_sum
   rate = (1 - seas_frac + seas_frac * exp(sin(2 * pi * time / 365 + seas_shift)) / exp(1)) * (1 - s0 * s^0) * beta_3 * beta * I_3_sum / N_sum * R_3
460. exposure_3_3_6: R_3_3 => E_3_3_6
   modifiers: N_sum, I_6_sum
   rate = (1 - seas_frac + seas_frac * exp(sin(2 * pi * time / 365 + seas_shift)) / exp(1)) * (1 - s0 * s^4) * beta_6 * beta_5 * beta_2 * beta * I_6_sum / N_sum * R_3_3
461. exposure_3_3_6_7: R_3_3_6 => E_3_3_6_7
   modifiers: N_sum, I_7_sum
   rate = (1 - seas_frac + seas_frac * exp(sin(2 * pi * time / 365 + seas_shift)) / exp(1)) * (1 - s0 * s^2) * beta_7 * beta_6 * beta_5 * beta_2 * beta * I_7_sum / N_sum * R_3_3_6
462. exposure_3_3_7: R_3_3 => E_3_3_7
   modifiers: N_sum, I_7_sum
   rate = (1 - seas_frac + seas_frac * exp(sin(2 * pi * time / 365 + seas_shift)) / exp(1)) * (1 - s0 * s^4) * beta_7 * beta_6 * beta_5 * beta_2 * beta * I_7_sum / N_sum * R_3_3
463. exposure_3_3_7_7: R_3_3_7 => E_3_3_7_7
   modifiers: N_sum, I_7_sum
   rate = (1 - seas_frac + seas_frac * exp(sin(2 * pi * time / 365 + seas_shift)) / exp(1)) * (1 - s0 * s^1) * beta_7 * beta_6 * beta_5 * beta_2 * beta * I_7_sum / N_sum * R_3_3_7
464. exposure_3_3_v_7: R_3_3_v => E_3_3_v_7
   modifiers: N_sum, I_7_sum
   rate = (1 - seas_frac + seas_frac * exp(sin(2 * pi * time / 365 + seas_shift)) / exp(1)) * (1 - s0 * s^4) * beta_7 * beta_6 * beta_5 * beta_2 * beta * I_7_sum / N_sum * R_3_3_v
465. exposure_3_4: R_3 => E_3_4
   modifiers: N_sum, I_4_sum
   rate = (1 - seas_frac + seas_frac * exp(sin(2 * pi * time / 365 + seas_shift)) / exp(1)) * (1 - s0 * s^2) * beta_4 * beta_2 * beta * I_4_sum / N_sum * R_3
466. exposure_3_4_6: R_3_4 => E_3_4_6
   modifiers: N_sum, I_6_sum
   rate = (1 - seas_frac + seas_frac * exp(sin(2 * pi * time / 365 + seas_shift)) / exp(1)) * (1 - s0 * s^4) * beta_6 * beta_5 * beta_2 * beta * I_6_sum / N_sum * R_3_4
467. exposure_3_4_6_7: R_3_4_6 => E_3_4_6_7
   modifiers: N_sum, I_7_sum
   rate = (1 - seas_frac + seas_frac * exp(sin(2 * pi * time / 365 + seas_shift)) / exp(1)) * (1 - s0 * s^2) * beta_7 * beta_6 * beta_5 * beta_2 * beta * I_7_sum / N_sum * R_3_4_6
468. exposure_3_4_7: R_3_4 => E_3_4_7
   modifiers: N_sum, I_7_sum
   rate = (1 - seas_frac + seas_frac * exp(sin(2 * pi * time / 365 + seas_shift)) / exp(1)) * (1 - s0 * s^4) * beta_7 * beta_6 * beta_5 * beta_2 * beta * I_7_sum / N_sum * R_3_4
469. exposure_3_4_7_7: R_3_4_7 => E_3_4_7_7
   modifiers: N_sum, I_7_sum
   rate = (1 - seas_frac + seas_frac * exp(sin(2 * pi * time / 365 + seas_shift)) / exp(1)) * (1 - s0 * s^1) * beta_7 * beta_6 * beta_5 * beta_2 * beta * I_7_sum / N_sum * R_3_4_7
470. exposure_3_4_v_7: R_3_4_v => E_3_4_v_7
   modifiers: N_sum, I_7_sum
   rate = (1 - seas_frac + seas_frac * exp(sin(2 * pi * time / 365 + seas_shift)) / exp(1)) * (1 - s0 * s^4) * beta_7 * beta_6 * beta_5 * beta_2 * beta * I_7_sum / N_sum * R_3_4_v
471. exposure_3_5: R_3 => E_3_5
   modifiers: N_sum, I_5_sum
   rate = (1 - seas_frac + seas_frac * exp(sin(2 * pi * time / 365 + seas_shift)) / exp(1)) * (1 - s0 * s^5) * beta_5 * beta_2 * beta * I_5_sum / N_sum * R_3
472. exposure_3_5_6: R_3_5 => E_3_5_6
   modifiers: N_sum, I_6_sum
   rate = (1 - seas_frac + seas_frac * exp(sin(2 * pi * time / 365 + seas_shift)) / exp(1)) * (1 - s0 * s^6) * beta_6 * beta_5 * beta_2 * beta * I_6_sum / N_sum * R_3_5
473. exposure_3_5_6_7: R_3_5_6 => E_3_5_6_7
   modifiers: N_sum, I_7_sum
   rate = (1 - seas_frac + seas_frac * exp(sin(2 * pi * time / 365 + seas_shift)) / exp(1)) * (1 - s0 * s^2) * beta_7 * beta_6 * beta_5 * beta_2 * beta * I_7_sum / N_sum * R_3_5_6
474. exposure_3_5_7: R_3_5 => E_3_5_7
   modifiers: N_sum, I_7_sum
   rate = (1 - seas_frac + seas_frac * exp(sin(2 * pi * time / 365 + seas_shift)) / exp(1)) * (1 - s0 * s^4) * beta_7 * beta_6 * beta_5 * beta_2 * beta * I_7_sum / N_sum * R_3_5
475. exposure_3_5_7_7: R_3_5_7 => E_3_5_7_7
   modifiers: N_sum, I_7_sum
   rate = (1 - seas_frac + seas_frac * exp(sin(2 * pi * time / 365 + seas_shift)) / exp(1)) * (1 - s0 * s^2) * beta_7 * beta_6 * beta_5 * beta_2 * beta * I_7_sum / N_sum * R_3_5_7
476. exposure_3_5_v_7: R_3_5_v => E_3_5_v_7
   modifiers: N_sum, I_7_sum
   rate = (1 - seas_frac + seas_frac * exp(sin(2 * pi * time / 365 + seas_shift)) / exp(1)) * (1 - s0 * s^4) * beta_7 * beta_6 * beta_5 * beta_2 * beta * I_7_sum / N_sum * R_3_5_v
477. exposure_3_6: R_3 => E_3_6
   modifiers: N_sum, I_6_sum
   rate = (1 - seas_frac + seas_frac * exp(sin(2 * pi * time / 365 + seas_shift)) / exp(1)) * (1 - s0 * s^4) * beta_6 * beta_5 * beta_2 * beta * I_6_sum / N_sum * R_3
478. exposure_3_6_6: R_3_6 => E_3_6_6
   modifiers: N_sum, I_6_sum
   rate = (1 - seas_frac + seas_frac * exp(sin(2 * pi * time / 365 + seas_shift)) / exp(1)) * (1 - s0 * s^2) * beta_6 * beta_5 * beta_2 * beta * I_6_sum / N_sum * R_3_6
479. exposure_3_6_7: R_3_6 => E_3_6_7
   modifiers: N_sum, I_7_sum
   rate = (1 - seas_frac + seas_frac * exp(sin(2 * pi * time / 365 + seas_shift)) / exp(1)) * (1 - s0 * s^2) * beta_7 * beta_6 * beta_5 * beta_2 * beta * I_7_sum / N_sum * R_3_6
480. exposure_3_6_v_7: R_3_6_v => E_3_6_v_7
   modifiers: N_sum, I_7_sum
   rate = (1 - seas_frac + seas_frac * exp(sin(2 * pi * time / 365 + seas_shift)) / exp(1)) * (1 - s0 * s^2) * beta_7 * beta_6 * beta_5 * beta_2 * beta * I_7_sum / N_sum * R_3_6_v
481. exposure_3_7: R_3 => E_3_7
   modifiers: N_sum, I_7_sum
   rate = (1 - seas_frac + seas_frac * exp(sin(2 * pi * time / 365 + seas_shift)) / exp(1)) * (1 - s0 * s^4) * beta_7 * beta_6 * beta_5 * beta_2 * beta * I_7_sum / N_sum * R_3